YMR210W (Monoacylglycerol lipase, Q03649), Saccharomyces cerevisiae S288c

Lipid metabolism enzyme curated in SwissLipids (SLP:000001904). Curated reactions: 3.

1. 1-hexadecanoylglycerol + H2O => hexadecanoate + H+ + glycerol (RHEA:39960)
2. H2O + 1-octadecanoylglycerol => H+ + glycerol + octadecanoate (RHEA:38364)
3. 1-(9Z)-octadecenoylglycerol + H2O => H+ + glycerol + (9Z)-octadecenoate (RHEA:38488)